MNXR199643: reaction in the MetaNetX namespace

Reaction: leinamycin E + a holo acp domain within a [polyketide synthase] = leinamycin biosynthesis intermediate 5
Mass and charge balanced.
Compounds:
- leinamycin E (MNXM1559647; metacycM:CPD-25389), C22H27N2O4S3, charge -1, SMILES C/C1=C\CC(=O)/C=C/C=C\C2=CSC(=N2)[C@@H](C)NC(=O)C[C@H](SS)C([C@@H](C)C(=O)[O-])C1
- a holo acp domain within a [polyketide synthase] (MNXM3339; metacycM:Polyketide-ACP-Proteins), C14H25N3O8PS*2, charge -1, SMILES [*]N[C@@H](COP(=O)([O-])OCC(C)(C)[C@@H](O)C(=O)NCCC(=O)NCCS)C([*])=O
- leinamycin biosynthesis intermediate 5 (MNXM1562954; metacycM:LNM-biosynthesis-intermediate-5), C36H52N5O12PS4*2, charge -2, SMILES [*]N[C@@H](COP(=O)([O-])OCC(C)(C)[C@@H](O)C(=O)NCCC(=O)NCCSC(=O)CC(CC/C(C)=C/CC(=O)/C=C/C=C\C1=CSC([C@H](C)N)=N1)(SS)[C@@H](C)C(=O)[O-])C([*])=O

The same reaction in each source database:
- MetaCyc RXN-22916: leinamycin biosynthesis intermediate 5 => leinamycin E + a holo acp domain within a [polyketide synthase]
